EFNA3 (ephrin-A3)
Signalling relations curated in SPIKE. Organism: Homo sapiens.

Upstream: MIR210 inhibits (-) EFNA3 [Pulkkinen 2008, PMID 18539147] [Fasanaro 2008, PMID 18417479]
Interacts with: PRSS23 (IP) [PMID 16169070]